SAMP-activating enzyme
Rhea reaction RHEA:56100

Enzyme classification: EC 2.7.7.100, SAMP-activating enzyme
Equation: [small archaeal modifier protein]-C-terminal Gly-Gly + ATP + H(+) = [small archaeal modifier protein]-C-terminal Gly-Gly-AMP + diphosphate
Left side:
- [small archaeal modifier protein]-C-terminal Gly-Gly: GENERIC:14381; reactive part C-terminal Gly-Gly residue (CHEBI:90778)
- ATP [ATP(4−)]: CHEBI:30616; formula C10H12N5O13P3, charge -4; SMILES Nc1ncnc2c1ncn2[C@@H]1O[C@H](COP(=O)([O-])OP(=O)([O-])OP(=O)([O-])[O-])[C@@H](O)[C@H]1O
- H(+) [hydron]: CHEBI:15378; formula H, charge 1; SMILES [H+]
Right side:
- [small archaeal modifier protein]-C-terminal Gly-Gly-AMP: GENERIC:14383; reactive part C-terminal Gly-Gly-AMP (CHEBI:90618)
- diphosphate [diphosphate(3−)]: CHEBI:33019; formula HO7P2, charge -3; SMILES O=P([O-])([O-])OP(=O)([O-])O
Reaction SMILES (left to right): *NCC(=O)NCC(=O)[O-].NC1=NC=NC2=C1N=CN2[C@@H]1O[C@H](COP(=O)([O-])OP(=O)([O-])OP(=O)([O-])[O-])[C@@H](O)[C@H]1O.[H+]>>*NCC(=O)NCC(=O)OP(=O)([O-])OC[C@H]1O[C@@H](N2C=NC3=C2N=CN=C3N)[C@H](O)[C@@H]1O.O=P([O-])([O-])OP(=O)([O-])O
Status: approved, chemically balanced.
Cross-references: MetaCyc RXN-18689; KEGG R12099
Specific form of: [protein]-C-terminal Gly-Gly + ATP + H(+) = [protein]-C-terminal Gly-Gly-AMP + diphosphate (RHEA:56096)

Enzymes curated in Swiss-Prot (1 proteins, 1 organisms):
- Haloferax volcanii (strain ATCC 29605 / DSM 3757 / JCM 8879 / NBRC 14742 / NCIMB 2012 / VKM B-1768 / DS2) (Halobacterium volcanii): ubaA, SAMP-activating enzyme E1 (D4GSF3)

Literature: PMID:20054389, PMID:27459543, PMID:21368171, PMID:23140889, PMID:24097257
